Starch and sucrose metabolism in Escherichia coli C
Subsystem of iEC1344_C, a genome-scale metabolic model of Escherichia coli C. It holds 2 reactions and 2 genes.
The model file names no subsystems; reactions are grouped by the subsystem or pathway that their identifiers have in BiGG, VMH, KEGG or MetaCyc, so a group may be only a fragment of its pathway.

1. Maltose 6  phosphate glucosidase, EC 3.2.1.122
   H2O + Maltose 6'-phosphate → D-Glucose 6-phosphate + D-Glucose  (cytosol)
   Genes: locus_828

2. Maltose phosphorylase, EC 2.4.1.8
   Maltose + Phosphate ⇌ Beta D Glucose 1 phosphate + D-Glucose  (cytosol)
   Genes: YcjT